EC 2.1.1.77: protein-L-isoaspartate(D-aspartate) O-methyltransferase (BRENDA) (part 2 of 5)
Reaction: S-adenosyl-L-methionine + protein L-isoaspartate = S-adenosyl-L-homocysteine + protein L-isoaspartate alpha-methyl ester
Cloning in Homo sapiens: southern blot analysis of PCR amplified genomic DNA, human chromosome contains a single gene encoding the enzyme, PCMT1, mapped to the q24-25 region of chromosome 6 [Ingrosso 1991, DeVry 1999]; His-tagged enzyme is expressed in Escherichia coli [Furuchi 2009]; expressed in Escherichia coli BL21(DE3)pLysS cells [Kosugi 2008]; expressed in porcine aortic endothelial cells [Cimmino 2008]; mutant G88A is expressed in Escherichia coli [Park 2012]; expressed in HEK-293 cells [Yan 2013]; expressed in Escherichia coli BL21 cells [Biterge 2014]; expressed in Escherichia coli BL21(DE3) cells [Kim 2018]
Purification in Homo sapiens: 2 isozymes [Gilbert 1988]; recombinant protein [Thapar 2000]; nickel column affinity chromatography [Furuchi 2009]; His GraviTrap column chromatography [Kosugi 2008]; His-Select nickel affinity gel column chromatography, and gel filtration [Biterge 2014]
Application in Homo sapiens: medicine (aging research, accumulation of damaged proteins have detrimental effects over the human lifespan) [DeVry 1999]; medicine (results show that PIMT expression is up-regulated by GSK-3 inhibition and beta-catenin stabilization upon treatments with lithium and valproic acid suggesting a possible therapeutic role for PIMT in certain brain diseases including epilepsy) [Lamarre 2008]; medicine (mutations in the PCMT1 gene are associated with premature ovarian failure) [Pyun 2009]; medicine (PCMT1 is associated with the type 1 diabetes in groups defined by other risk genes (SUMO4 and HLA)) [Waegner 2008]; medicine (strong enzyme expression is a predictive marker of poor prognosis for surgically resected lung adenocarcinoma) [Saito 2016]
Names used in Homo sapiens: PCMT [Johnson 1985, Boivin 1995, O'Connor 1998, Alfaro 2008, Cimmino 2008, Liu 2012]; protein carboxyl methyltransferase type II [Ota 1987, Ingrosso 1991]; type II methyltransferase [Fu 1991]; PCMT1 [DeVry 1999, Lowenson 2001, Pyun 2009, Waegner 2008, Yan 2013, Biterge 2014, Ogasawara 2016, Kim 2018]; protein L-isoaspartate (D-aspartate) O-methyltransferase [DeVry 1999, Niewmierzycka 1999, Pyun 2009, Waegner 2008]; HPIMT [Smith 2002]; PIMT [Smith 2002, Lapointe 2005, Lamarre 2008, Furuchi 2009, Alfaro 2008, Fanelus 2008, Kosugi 2008, Cournoyer 2009, Rutherford 2009, Waegner 2008, Liu 2012, Furuchi 2010, Lee 2012, Dutta 2012, Park 2012, Oda 2015, Kimura 2017, Lyon 2018, Saito 2016, Ouanouki 2016, Ouazia 2015, Kim 2018]; L-isoaspartyl methyltransferase [Lapointe 2005]; protein L-isoaspartyl methyltransferase [Lamarre 2008, Fanelus 2008, Cournoyer 2009, Lee 2012, Kimura 2017, Kim 2018]; protein L-isoaspartyl/D-aspartyl O-methyltransferase [Furuchi 2009]; protein isoaspartate methyltransferase [Alfaro 2008, Cimmino 2008, Liu 2012]; protein L-isoaspartyl (D-aspartyl) methyltransferase [Kosugi 2008, Ouazia 2015]; isoaspartyl protein carboxyl-O-methyltransferase [Cimmino 2008]; protein isoaspartyl carboxyl O-methyltransferase [Cimmino 2008]; protein L-isoaspartate O-methyltransferase [Rutherford 2009, Biterge 2014]; L-isoaspartyl/D-aspartyl O-methyltransferase [Furuchi 2010]; protein L-isoaspartyl methyl transferase [Dutta 2012]; L-isoaspartyl O-methyltransferase [Park 2012]; protein-L-isoaspartate (D-aspartate) O-methyltransferase [Yan 2013]; protein L-isoaspartyl (D-aspartyl) O-methyltransferase [Oda 2015]; isoaspartyl peptide methyltransferase [Kimura 2017]; protein isoaspartyl methyltransferase [Lyon 2018]; protein L-isoaspartyl (D-aspartate) O-methyltransferase [Ogasawara 2016]; chaperone protein L-isoaspartate (D-aspartyl) O-methyltransferase [Saito 2016]; L-isoaspartyl (D-aspartyl) methyltransferase [Ouanouki 2016]

Protein in Arabidopsis thaliana: ecotype Columbia; Thale cress [Mudgett 1996]; Thale cress [Thapar 2000, Thapar 2001, Thapar 2002]; PIMT2 (Q64J17) (PIMT2 (Q64J17): L. Heynh.; PIMT2 (Q64J17): Heynh.) [Xu 2004]; ecotype Wassilewskija [Oge 2008, Dinkins 2008]; studied in [Chen 2010, Nayak 2013]; ecotype Columbia [Ghosh 2019]
Natural substrates and products in Arabidopsis thaliana: S-adenosyl-L-methionine + protein L-isoaspartate -> S-adenosyl-L-homocysteine + protein L-isoaspartate alpha-methyl ester [Mudgett 1996, Thapar 2001, Thapar 2002, Nayak 2013, Ghosh 2019]; S-adenosyl-L-methionine + protein L-isoaspartate -> S-adenosyl-L-homocysteine + protein L-isoaspartate alpha-methyl ester (repair enzyme, methylates abnormal L-isoaspartate residues in proteins which arise spontaneously as a result of aging) [Thapar 2000]; S-adenosyl-L-methionine + protein D-isoaspartate -> S-adenosyl-L-homocysteine + protein D-isoaspartate alpha-methyl ester [Chen 2010]; S-adenosyl-L-methionine + plant RNA helicase 75 L-isoaspartate -> S-adenosyl-L-homocysteine + plant RNA helicase 75 L-isoaspartate alpha-methyl ester [Nayak 2013]
Substrates and products in Arabidopsis thaliana: S-adenosyl-L-methionine + gamma-globulin -> S-adenosyl-L-homocysteine + ? [Thapar 2000]; S-adenosyl-L-methionine + KASA-L-isoAsp-LAKY -> S-adenosyl-L-homocysteine + ? [Thapar 2000, Thapar 2001, Thapar 2002]; S-adenosyl-L-methionine + ovalbumin -> S-adenosyl-L-homocysteine + ? [Thapar 2000, Thapar 2001, Thapar 2002, Chen 2010]; S-adenosyl-L-methionine + protein D-aspartate -> S-adenosyl-L-homocysteine + protein D-aspartate beta-methyl ester [Thapar 2000, Thapar 2002]; S-adenosyl-L-methionine + protein L-isoaspartate -> S-adenosyl-L-homocysteine + protein L-isoaspartate alpha-methyl ester [Thapar 2000, Dinkins 2008]; S-adenosyl-L-methionine + VYP-L-isoAsp-CA -> S-adenosyl-L-homocysteine + ? [Thapar 2000]; S-adenosyl-L-methionine + VYP-L-isoAsp-GHG -> S-adenosyl-L-homocysteine + ? [Thapar 2000]; S-adenosyl-L-methionine + VYP-L-isoAsp-HA -> S-adenosyl-L-homocysteine + ? [Thapar 2000, Thapar 2001, Thapar 2002]; S-adenosyl-L-methionine + VYP-L-isoAsp-RR -> S-adenosyl-L-homocysteine + ? [Thapar 2000]; S-adenosyl-L-methionine + protein L-isoaspartate -> S-adenosyl-L-homocysteine + protein L-isoaspartate alpha-methyl ester (the spontaneous and deleterious conversion of L-asparaginyl and L-aspartyl protein residues to L-iso-Asp or D-Asp occurs as a proteins age and is accelerated under stressful conditions. Arabidopsis thaliana contains two genes (At3g48330 and At5g50240) encoding protein-L-isoaspartate methyltransferase, an enzyme capable of correcting this damage) [Xu 2004]; S-adenosyl-L-methionine + protein L-isoaspartate -> S-adenosyl-L-homocysteine + protein L-isoaspartate alpha-methyl ester (the spontaneous and deleterious conversion of L-asparaginyl and L-aspartyl protein residues to L-iso-Asp or D-Asp occurs as a proteins age and is accelerated under stressful conditions. Arabidopsis thaliana Heynh. contains two genes (At3g48330 and At5g50240) encoding protein-L-isoaspartate methyltransferase, an enzyme capable of correcting this damage) [Xu 2004]; S-adenosyl-L-methionine + ovalbumin L-isoaspartate -> S-adenosyl-L-homocysteine + ovalbumin L-isoaspartate alpha-methyl ester [Oge 2008]; S-adenosyl-L-methionine + 60 S ribosomal protein L27 -> S-adenosyl-L-homocysteine + [Chen 2010]; S-adenosyl-L-methionine + ATHSP17.4 protein -> S-adenosyl-L-homocysteine + ? [Chen 2010]; S-adenosyl-L-methionine + bovine serum albumin -> S-adenosyl-L-homocysteine + ? [Chen 2010]; S-adenosyl-L-methionine + carboxyesterase 12 -> S-adenosyl-L-homocysteine + ? [Chen 2010]
Substrates and products in Arabidopsis thaliana: S-adenosyl-L-methionine + cinnamoyl-CoA reductase family protein -> S-adenosyl-L-homocysteine + ? [Chen 2010]; S-adenosyl-L-methionine + early flowering 8 protein -> S-adenosyl-L-homocysteine + ? [Chen 2010]; S-adenosyl-L-methionine + mitochondrial glycoprotein family protein/MAM33 -> S-adenosyl-L-homocysteine + ? [Chen 2010]; S-adenosyl-L-methionine + oligocellula 2 protein -> S-adenosyl-L-homocysteine + [Chen 2010]; S-adenosyl-L-methionine + PIRL8 protein -> S-adenosyl-L-homocysteine + ? [Chen 2010]; S-adenosyl-L-methionine + PRH75 protein -> S-adenosyl-L-homocysteine + ? [Chen 2010]; S-adenosyl-L-methionine + UDP-xylose synthase 5 -> S-adenosyl-L-homocysteine + ? [Chen 2010]; S-adenosyl-L-methionine + VYP-(L-iso-Asp)-HA -> S-adenosyl-L-homocysteine + VYP-(L-iso-Asp-alpha-methyl ester)-HA [Ghosh 2019]
Cofactors in Arabidopsis thaliana: S-adenosyl-L-methionine [Oge 2008, Dinkins 2008]
Activators (+) in Arabidopsis thaliana: Urea (recombinant enzyme relative activity is greatest in liquid assays in 1 M urea) [Chen 2010]
Inhibitors (-) in Arabidopsis thaliana: S-adenosyl-L-homocysteine (potent inhibitor) [Chen 2010]
KM in Arabidopsis thaliana: 0.006 mM for S-adenosyl-L-methionine [Thapar 2000]; 0.08 mM for KASA-L-isoAsp-LAKY [Thapar 2000]; 0.31 mM for VYP-L-isoAsp-HA [Thapar 2000]; 1.2 mM for ovalbumin (native enzyme) [Thapar 2000]; 4.95 mM for ovalbumin [Thapar 2000]; 5 mM for ovalbumin [Thapar 2000]; 0.00051 mM for plant RNA helicase 75 L-isoaspartate (at pH 7.5 and 25°C) [Nayak 2013]
Specific activity in Arabidopsis thaliana: 0.0000127 µmol/min/mg (VYP-L-isoAsp-GHG as substrate) [Thapar 2000]; 0.00013 µmol/min/mg (gamma-globulin as substrate) [Thapar 2000]; 0.000229 µmol/min/mg (VYP-L-isoAsp-RR as substrate) [Thapar 2000]; 0.000433 µmol/min/mg (ovalbumin as substrate) [Thapar 2000]; 0.000439 µmol/min/mg [Thapar 2000]; 0.001441 µmol/min/mg (VYP-L-isoAsp-CA as substrate) [Thapar 2000]; 0.004179 µmol/min/mg (KASA-L-isoAsp-LAKY as substrate) [Thapar 2000]; 0.005028 µmol/min/mg (VYP-L-isoAsp-HA as substrate) [Thapar 2000]
Function in Arabidopsis thaliana: malfunction (reduced PIMT1 accumulation leads to heightened sensitivity to aging treatments and loss of seed vigor under stressful germination conditions) [Oge 2008]; physiological function (PIMT1 improves longevity and vigor of seeds, PIMT1 overaccumulation reduces the accumulation of L-isoaspartyl residues in seed proteins and increases both seed longevity and germination vigor) [Oge 2008]; physiological function (enzyme activity is important to reduce stress-induced iso-Asp accumulation which otherwise affects plant growth and development and survivability under stress conditions. The enzyme restricts reactive oxygen species accumulation and lipid peroxidation during heat and oxidative stresses, by protecting functionality of antioxidant enzymes, and improves stress tolerance. Transgenic plants expressing either isoform PIMT1 or PIMT2 show increased stress tolerance, and survive better than the wild type plants under heat (37°C) and oxidative stress (H2O2) conditions) [Ghosh 2019]
Expression in Arabidopsis thaliana: up-regulated (heat and oxidative stress treatments strongly induce PIMT1 and PIMT2 transcript expression) [Ghosh 2019]
Localisation in Arabidopsis thaliana: cytosol [Mudgett 1996, Thapar 2000, Oge 2008]; chloroplast (isoforms PIMT2 TISIalphapsi and PIMT2 TISIalphaomega are predominately present in the chloroplasts, isoform PIMT2 TISIbetapsi is not observed in the chloroplast) [Dinkins 2008]; mitochondrion (isoforms PIMT2 TISIbetapsi, PIMT2 TISIalphapsi, and PIMT2 TISIalphaomega are predominately present in small, motile bodies suspected of being mitochondria) [Dinkins 2008]; nucleus (the PIMT2 TISIIalphapsi and alphaomega isoforms are prominent in the nucleus) [Dinkins 2008]
Source tissue in Arabidopsis thaliana: embryo [Mudgett 1996, Thapar 2000]; flower [Mudgett 1996]; leaf [Mudgett 1996, Thapar 2000, Thapar 2001, Dinkins 2008]; root [Mudgett 1996]; seed [Mudgett 1996, Thapar 2000, Thapar 2001, Oge 2008]; seedling [Mudgett 1996, Thapar 2001, Ghosh 2019]; seedling (PIMT1 expression is more or less similar regardless of stress. PIMT2 transcript abundance increases due to abscisic acid, drought-stress or salt-stress) [Xu 2004]
Subunits in Arabidopsis thaliana: monomer (1 * 28000, SDS-PAGE) [Thapar 2000]
Molecular weight in Arabidopsis thaliana: 24600 Da (amino acid sequence) [Thapar 2000]; 28000 Da (SDS-PAGE) [Thapar 2000]; 24400 Da (isoform PIMT2 TISIIIalphaomega, SDS-PAGE) [Dinkins 2008]; 24700 Da (isoform PIMT1, SDS-PAGE) [Dinkins 2008]; 24800 Da (isoform PIMT2 TISIIIalphapsi, SDS-PAGE) [Dinkins 2008]; 26700 Da (isoform PIMT2 TISIIIbetapsi, SDS-PAGE) [Dinkins 2008]; 30200 Da (isoform PIMT2 TISIIalphaomega, SDS-PAGE) [Dinkins 2008]; 30600 Da (isoform PIMT2 TISIIalphapsi, SDS-PAGE) [Dinkins 2008]; 32500 Da (isoform PIMT2 TISIIbetapsi, SDS-PAGE) [Dinkins 2008]; 33700 Da (isoform PIMT2 TISIalphaomega, SDS-PAGE) [Dinkins 2008]; 34100 Da (isoform PIMT2 TISIalphapsi, SDS-PAGE) [Dinkins 2008]; 36000 Da (isoform PIMT2 TISIbetapsi, SDS-PAGE) [Dinkins 2008]
pH optimum in Arabidopsis thaliana: 7-8 (recombinant enzyme, expressed in Escherichia coli) [Thapar 2000]
pH range in Arabidopsis thaliana: 3-10 [Thapar 2000, Thapar 2002]
Temperature optimum in Arabidopsis thaliana: 45 °C (recombinant enzyme, expressed in E. coli) [Thapar 2000]; 45 °C [Thapar 2001]; 45-55 °C [Thapar 2001, Thapar 2002]
pI in Arabidopsis thaliana: 5.6 (isoform PIMT1, isoelectric focusing) [Dinkins 2008]; 6.7 (isoform PIMT2 TISIIIalphaomega, isoelectric focusing) [Dinkins 2008]; 6.7 (isoform PIMT2 TISIIIalphapsi, isoelectric focusing) [Dinkins 2008]; 7.9 (isoform PIMT2 TISIIIbetapsi, isoelectric focusing) [Dinkins 2008]; 9 (isoform PIMT2 TISIIalphaomega, isoelectric focusing) [Dinkins 2008]; 9 (isoform PIMT2 TISIIalphapsi, isoelectric focusing) [Dinkins 2008]; 9.1 (isoform PIMT2 TISIIbetapsi, isoelectric focusing) [Dinkins 2008]; 9.4 (isoform PIMT2 TISIalphaomega, isoelectric focusing) [Dinkins 2008]; 9.4 (isoform PIMT2 TISIalphapsi, isoelectric focusing) [Dinkins 2008]; 9.5 (isoform PIMT2 TISIbetapsi, isoelectric focusing) [Dinkins 2008]
Thermal stability in Arabidopsis thaliana: 55 °C (loses activity rapidly at) [Thapar 2000]
Cloning in Arabidopsis thaliana: cDNA isolation, pcm gene cloned and expressed in Escherichia coli BL21(DE3) [Thapar 2000]; expressed in Escherichia coli BL21(DE3)RIL cells [Oge 2008, Nayak 2013]; expressed in Escherichia coli BL21(DE3) cells [Dinkins 2008, Ghosh 2019]
Purification in Arabidopsis thaliana: recombinant protein [Thapar 2000, Thapar 2001]; MagneHis protein purification system [Oge 2008]; nickel column chromatography [Dinkins 2008, Chen 2010]; HiTrap Ni-agarose column chromatography, and gel filtration [Nayak 2013]; Ni-NTA column chromatography [Ghosh 2019]
Names used in Arabidopsis thaliana: IAMT [Mudgett 1996]; protein repair L-isoaspartyl methyltransferase [Thapar 2000]; PIMT [Xu 2004, Ghosh 2019]; protein-L-isoaspartate methyltransferase [Xu 2004]; L-isoaspartyl (D-aspartyl) O-methyltransferase [Oge 2008]; PIMT1 [Oge 2008, Chen 2010, Nayak 2013, Ghosh 2019]; protein repair L-isoaspartyl methyltransferase 1 [Oge 2008]; PIMT1 (isoform) [Dinkins 2008]; PIMT2 TISIalphaomega (isoform) [Dinkins 2008]; PIMT2 TISIalphapsi (isoform) [Dinkins 2008]; PIMT2 TISIbetapsi (isoform) [Dinkins 2008]; PIMT2 TISIIalphaomega (isoform) [Dinkins 2008]; PIMT2 TISIIalphapsi (isoform) [Dinkins 2008]; PIMT2 TISIIbetapsi (isoform) [Dinkins 2008]; PIMT2 TISIIIalphaomega (isoform) [Dinkins 2008]; PIMT2 TISIIIalphapsi (isoform) [Dinkins 2008]; PIMT2 TISIIIbetapsi (isoform) [Dinkins 2008]; protein isoaspartyl methyltransferase [Dinkins 2008, Nayak 2013]; protein isoaspartyl methyltransferase 1 [Chen 2010]; PIMT2 [Ghosh 2019]; protein L-isoaspartyl methyltransferase [Ghosh 2019]

Protein in Rattus norvegicus: rat, pheochromocytoma PC-12 line [Aswad 1987, Young 2001]; studied in [Ota 1988, Ingrosso 1989, Ingrosso 1991, David 1995, Weber 1997, Ichikawa 1998, David 1999, Thapar 2000, Kharbanda 2007, Carter 2008, Chatterjee 2019, Dung 2016]; Sprague-Dawley [Gingras 1991, Boivin 1995]
Natural substrates and products in Rattus norvegicus: S-adenosyl-L-methionine + protein L-isoaspartate -> S-adenosyl-L-homocysteine + protein L-isoaspartate alpha-methyl ester (key role in degradation or repair of deamination damaged proteins) [Aswad 1987]; S-adenosyl-L-methionine + protein L-isoaspartate -> S-adenosyl-L-homocysteine + protein L-isoaspartate alpha-methyl ester [Ota 1988, Ingrosso 1989, Ingrosso 1991, Boivin 1995, David 1995, Weber 1997, Ichikawa 1998, David 1999, Thapar 2000, Young 2001, Chatterjee 2019, Dung 2016]; S-adenosyl-L-methionine + protein L-isoaspartate <=> S-adenosyl-L-homocysteine + protein L-isoaspartate alpha-methyl ester (post-translational covalent modification) [Gingras 1991]
Substrates and products in Rattus norvegicus: S-adenosyl-L-methionine + protein L-isoaspartate -> S-adenosyl-L-homocysteine + protein L-isoaspartate alpha-methyl ester [Aswad 1987]; S-adenosyl-L-methionine + gelatin I -> S-adenosyl-L-homocysteine + ? [Gingras 1991]; S-adenosyl-L-methionine + ovalbumin -> S-adenosyl-L-homocysteine + ? [Gingras 1991, Ichikawa 1998, Thapar 2000]; S-adenosyl-L-methionine + protein L-isoaspartate <=> S-adenosyl-L-homocysteine + protein L-isoaspartate alpha-methyl ester [Gingras 1991]; S-adenosyl-L-methionine + gamma-globulin -> S-adenosyl-L-homocysteine + ? [David 1995, Thapar 2000]; S-adenosyl-L-methionine + isoAspDSIP -> S-adenosyl-L-homocysteine + ? [David 1995]; S-adenosyl-L-methionine + delta-sleep-inducing peptide L-isoaspartate -> S-adenosyl-L-homocysteine + delta-sleep-inducing peptide L-isoaspartate alpha-methyl ester (delta-sleep-inducing peptide is WAGGDSGE) [Carter 2008]; S-adenosyl-L-methionine + histone H2B L-isoaspartate -> S-adenosyl-L-homocysteine + histone H2B L-isoaspartate alpha-methyl ester (in rat, iso-L-Asp occurs at the Asp25-Gly26 bond in the N-terminal tail of histone H2B) [Carter 2008]; S-adenosyl-L-methionine + Val-Tyr-Pro-(isoAsp)-His-Ala -> S-adenosyl-L-homocysteine + Val-Tyr-Pro-(isoAsp-alpha-methyl ester)-His-Ala [Chatterjee 2019]
Cofactors in Rattus norvegicus: S-adenosyl-L-methionine (competitive inhibitor of PIMT) [Carter 2008]
Activators (+) in Rattus norvegicus: stiripentol (stabilizes the enzyme, binds close to the cofactor binding site, and increases the enzymatic activity) [Chatterjee 2019]; Valproic acid (stabilizes the enzyme, binds close to the cofactor binding site, and increases the enzymatic activity) [Chatterjee 2019]
Inhibitors (-) in Rattus norvegicus: S-adenosylhomocysteine [Ota 1988, Gingras 1991, Dung 2016]; S-adenosyl-L-homocysteine [Carter 2008]; adenosine dialdehyde [Dung 2016]
KM in Rattus norvegicus: 0.004 mM for S-adenosyl-L-methionine (brush-border membrane isozyme) [Gingras 1991]; 0.03 mM for S-adenosyl-L-methionine (cytosolic isozyme) [Gingras 1991]; 0.00089 mM for S-adenosyl-L-methionine (native brain enzyme) [David 1995]; 0.0011 mM for S-adenosyl-L-methionine (recombinant protein) [David 1995]; 0.0164 mM for isoAspDSIP [David 1995]
Specific activity in Rattus norvegicus: 0.014 µmol/min/mg [David 1995]; 0.016-0.02 µmol/min/mg (gamma-globulin as methyl acceptor) [David 1995]; 0.0168 µmol/min/mg [David 1995]; 0.0152 µmol/min/mg [David 1999]
Function in Rattus norvegicus: physiological function (PIMT repairs L-iso-Asp sites in aged nucleosomes) [Carter 2008]; malfunction (enzyme inhibition suppresses basic fibroblast growth factor-mediated neuronal differentiation of PC-12 cells. Enzyme deficiency inhibits neuronal differentiation of PC-12 cells by suppressing phosphorylation of MEK1/2 and ERK1/2 in the MAPK signaling pathway and Akt and mTOR in the PI3K/Akt signaling pathway) [Dung 2016]; physiological function (the enzyme is critical for basic fibroblast growth factor-mediated neuronal differentiation of PC-12 cells and regulates the MAPK and Akt signaling pathways) [Dung 2016]
Localisation in Rattus norvegicus: cytosol [Ota 1988, Ingrosso 1989, Gingras 1991, Boivin 1995, Ichikawa 1998, Thapar 2000]; brush border [Gingras 1991, Boivin 1995]; membrane [Gingras 1991]; nucleosome [Carter 2008]
Source tissue in Rattus norvegicus: brain [Aswad 1987, Ota 1988, Ingrosso 1989, Ingrosso 1991, Boivin 1995, David 1995, David 1999, Thapar 2000]; erythrocyte [Aswad 1987, Ota 1988, Ingrosso 1989, Ingrosso 1991, Boivin 1995, Ichikawa 1998, Thapar 2000]; blood [Ota 1988, Boivin 1995, Weber 1997, Thapar 2000]; liver [Ota 1988, Ingrosso 1991, Thapar 2000, Kharbanda 2007, Carter 2008]; pituitary gland [Ota 1988]; testis [Ota 1988, Ingrosso 1991, Boivin 1995, David 1995]; kidney [Gingras 1991, Boivin 1995]; renal cortex [Gingras 1991, Boivin 1995]; PC-12 cell [Chatterjee 2019, Dung 2016]
Variants in Rattus norvegicus: livers of male Wistar rats, fed the Lieber DeCarli control, ethanol or 1% betaine-supplemented diets for 4 weeks, are processed for PIMT-related analyses. A significant increase in the accumulation of modified proteins bearing isoaspartyl residues (substrates for PIMT), in homogenate samples and various subcellular fractions of livers from ethanol-fed rats are observed. Betaine supplementation prevents this accumulation of damaged proteins. Ethanol exposure induces no changes in the PIMT enzyme activity levels as compared to controls. The accumulation of damaged proteins negatively correlates with hepatic S-adenosylmethionine to S-adenosylhomocysteine ratios [Kharbanda 2007]
Molecular weight in Rattus norvegicus: 25000 Da [Ota 1988, Ingrosso 1989, Ingrosso 1991]; 27000 Da [Ota 1988]; 21000 Da (brush-border membrane isozyme, SDS-PAGE) [Gingras 1991]; 23000 Da (cytosolic isozyme, SDS-PAGE) [Gingras 1991]; 24630 Da (amino acid sequence) [Ingrosso 1991]; 27000 Da (SDS-PAGE) [Boivin 1995]; 25000 Da (SDS-PAGE) [David 1995]
pH optimum in Rattus norvegicus: 7.5 [Gingras 1991, Ichikawa 1998]; 6-7 [Ichikawa 1998]
Temperature optimum in Rattus norvegicus: 30 °C (assay at) [Kharbanda 2007]
Stability in Rattus norvegicus: no stability problems during purification [David 1995]
Storage in Rattus norvegicus: -70°C, can be stored in 10% glycerol [David 1995]
Cloning in Rattus norvegicus: sequence analysis of a cDNA clone of a rat brain enzyme [Ingrosso 1991]; PCR amplified cDNA cloned into vector pdeltablue and expressed in Escherichia coli [David 1995]
Purification in Rattus norvegicus: recombinant protein [David 1995, David 1999, Thapar 2000]

References:
[Johnson 1985] Johnson, B.A.; Aswad, D.W. Enzymatic protein carboxyl methylation at physiological pH: cyclic imide formation explains rapid methyl turnover (1985), Biochemistry, 24, 2581-2586.
[Aswad 1987] Aswad, D.W.; Johnson, B.A. The unusual substrate specificity of eukaryotic protein carboxyl methyltranferases (1987), Trends Biochem. Sci., 12, 155-158.
[Ota 1987] Ota, I.M.; Ding, L.; Clarke, S. Methylation at specific altered aspartyl and asparaginyl residues in glucagon by the erythrocyte protein carboxyl methyltransferase (1987), J. Biol. Chem., 262, 8522-8531.
[Gilbert 1988] Gilbert, J.M.; Fowler, A.; Bleibaum, J.; Clarke, S. Purification of homologous protein carboxyl methyltransferase isozymes from human and bovine erythrocytes (1988), Biochemistry, 27, 5227-5233.
[Ota 1988] Ota, I.M.; Gilbert, J.M.; Clarke, S. Two major isozymes of the protein D-aspartyl/L-isoaspartyl methyltransferase from human erythrocytes (1988), Biochem. Biophys. Res. Commun., 151, 1136-1143.
[Ingrosso 1989] Ingrosso, D.; Fowler, A.V.; Bleibaum, J.; Clarke, S. Sequence of the D-aspartyl/L-isoaspartyl protein methyltransferase from human erythrocytes. Common sequence motifs for protein, DNA, RNA, and small molecule S-adenosylmethionine-dependent methyltransferases (1989), J. Biol. Chem., 264, 20131-20139.
[Fu 1991] Fu, J.C.; Ding, L.; Clarke, S. Purification, gene cloning, and sequence analysis of an L-isoaspartyl protein carboxyl methyltransferase from Escherichia coli [published erratum appears in J Biol Chem 1992 Jun 5;267(16):11660] (1991), J. Biol. Chem., 266, 14562-14572.
[Gingras 1991] Gingras, D.; Menard, P.; Beliveau, R. Protein carboxyl methylation in kidney brush-border membranes (1991), Biochim. Biophys. Acta, 1066, 261-267.
[Ingrosso 1991] Ingrosso, D.; Kagan, R.M.; Clarke, S. Distinct C-terminal sequences of isozymes I and II of the human erythrocyte L-isoaspartyl/D-aspartyl protein methyltransferase [published erratum appears in Biochem Biophys Res Commun 1991 Apr 15;176(1):549] (1991), Biochem. Biophys. Res. Commun., 175, 351-358.
[Boivin 1995] Boivin, D.; Bilodeau, D.; Beliveau, R. Immunochemical characterization of L-isoaspartyl-protein carboxyl methyltransferase from mammalian tissues (1995), Biochem. J., 309, 993-998.
[David 1995] David, C.L.; Aswad, D.W. Cloning, expression, and purification of rat brain protein L-isoaspartyl methyltransferase (1995), Protein Expr. Purif., 6, 312-318.
[Mudgett 1996] Mudgett, M.B.; Clarke, S. A distinctly regulated protein repair L-isoaspartylmethyltransferase from Arabidopsis thaliana (1996), Plant Mol. Biol., 30, 723-737.
[Weber 1997] Weber, D.J.; McFadden, P.N. Detection and characterization of a protein isoaspartyl methyltransferase which becomes trapped in the extracellular space during blood vessel injury (1997), J. Protein Chem., 16, 257-267.
[Ichikawa 1998] Ichikawa, J.K.; Clarke, S. A highly active protein repair enzyme from an extreme thermophile: the L-isoaspartyl methyltransferase from Thermotoga maritima (1998), Arch. Biochem. Biophys., 358, 222-231.
[O'Connor 1998] O'Connor, M.B.; O'Connor, C.M. Complex interactions of the protein L-isoaspartyl methyltransferase and calmodulin revealed with the yeast two-hybrid system (1998), J. Biol. Chem., 273, 12909-12913.
[David 1999] David, C.L.; Pierce, V.A.; Aswad, D.W.; Gibbs, A.G. The effect of urea exposure on isoaspartyl content and protein L-isoaspartate methyltransferase activity in Drosophila melanogaster (1999), Comp. Biochem. Physiol. B, 124B, 423-427.
[DeVry 1999] DeVry, C.G.; Clarke, S. Polymorphic forms of the protein L-isoaspartate (D-aspartate) O-methyltransferase involved in the repair of age-damaged proteins (1999), J. Hum. Genet., 44, 275-288.
[Niewmierzycka 1999] Niewmierzycka, A.; Clarke, S. Do damaged proteins accumulate in Caenorhabditis elegans L-isoaspartate methyltransferase (pcm-1) deletion mutants? (1999), Arch. Biochem. Biophys., 364, 209-218.
[Thapar 2000] Thapar, N.; Clarke, S. Expression, Purification, and Characterization of the Protein Repair L-Isoaspartyl Methyltransferase from Arabidopsis thaliana (2000), Protein Expr. Purif., 20, 237-251.
[Lowenson 2001] Lowenson, J.D.; Kim, E.; Young, S.G.; Clarke, S. Limited accumulation of damaged proteins in L-isoaspartyl (D-aspartyl) O-methyltransferase-deficient mice (2001), J. Biol. Chem., 276, 20695-20702.
[Thapar 2001] Thapar, N.; Kim, A.K.; Clarke, S. Distinct patterns of expression but similar biochemical properties of protein L-isoaspartyl methyltransferase in higher plants (2001), Plant Physiol., 125, 1023-1035.
[Young 2001] Young, A.L.; Carter, W.G.; Doyle, H.A.; Mamula, M.J.; Aswad, D.W. Structural integrity of histone H2B in vivo requires the activity of protein L-isoaspartate O-methyltransferase, a putative protein repair enzyme (2001), J. Biol. Chem., 276, 37161-37165.
[Smith 2002] Smith, C.D.; Carson, M.; Friedman, A.M.; Skinner, M.M.; Delucas, L.; Chantalat, L.; Weise, L.; Shirasawa, T.; Chattopadhyay, D. Crystal structure of human L-isoaspartyl-O-methyltransferase with S-adenosyl homocysteine at 1.6-.ANG. resolution and modeling of an isoaspartyl-containing peptide at the active site (2002), Protein Sci., 11, 625-635.
[Thapar 2002] Thapar, N.; Griffith, S.C.; Yeates, T.O.; Clarke, S. Protein repair methyltransferase from the hyperthermophilic archaeon Pyrococcus furiosus: unusual methyl-accepting affinity for D-aspartyl and N-succinyl-containing peptides (2002), J. Biol. Chem., 277, 1058-1065.
[Lapointe 2005] Lapointe, M.; Lanthier, J.; Moumdjian, R.; Regina, A.; Desrosiers, R.R. Expression and activity of L-isoaspartyl methyltransferase decrease in stage progression of human astrocytic tumors (2005), Mol. Brain Res., 135, 93-103.
[Xu 2004] Xu, Q.; Belcastro, M.P.; Villa, S.T.; Dinkins, R.D.; Clarke, S.G.; Downie, A.B. A second protein L-isoaspartyl methyltransferase gene in Arabidopsis produces two transcripts whose products are sequestered in the nucleus (2004), Plant Physiol., 136, 2652-2664.
[Kharbanda 2007] Kharbanda, K.K.; Mailliard, M.E.; Baldwin, C.R.; Sorrell, M.F.; Tuma, D.J. Accumulation of proteins bearing atypical isoaspartyl residues in livers of alcohol-fed rats is prevented by betaine administration: effects on protein-L-isoaspartyl methyltransferase activity (2007), J. Hepatol., 46, 1119-1125.
[Lamarre 2008] Lamarre, M.; Desrosiers, R.R. Up-regulation of protein L-isoaspartyl methyltransferase expression by lithium is mediated by glycogen synthase kinase-3 inactivation and beta-catenin stabilization (2008), Neuropharmacology, 55, 669-676.
[Furuchi 2009] Furuchi, T.; Kosugi, S.; Ohno, K.; Egawa, T.; Sekine, M.; Katane, M.; Homma, H. High-performance liquid chromatographic method to measure protein L-isoaspartyl/D-aspartyl O-methyltransferase activity in cell lysates (2009), Anal. Biochem., 384, 207-212.
[Alfaro 2008] Alfaro, J.F.; Gillies, L.A.; Sun, H.G.; Dai, S.; Zang, T.; Klaene, J.J.; Kim, B.J.; Lowenson, J.D.; Clarke, S.G.; Karger, B.L.; Zhou, Z.S. Chemo-enzymatic detection of protein isoaspartate using protein isoaspartate methyltransferase and hydrazine trapping (2008), Anal. Chem., 80, 3882-3889.
[Fanelus 2008] Fanelus, I.; Desrosiers, R.R. Reactive oxygen species generated by thiol-modifying phenylarsine oxide stimulate the expression of protein L-isoaspartyl methyltransferase (2008), Biochem. Biophys. Res. Commun., 371, 203-208.
[Kosugi 2008] Kosugi, S.; Furuchi, T.; Katane, M.; Sekine, M.; Shirasawa, T.; Homma, H. Suppression of protein L-isoaspartyl (D-aspartyl) methyltransferase results in hyperactivation of EGF-stimulated MEK-ERK signaling in cultured mammalian cells (2008), Biochem. Biophys. Res. Commun., 371, 22-27.
[Carter 2008] Carter, W.G.; Aswad, D.W. Formation, localization, and repair of L-isoaspartyl sites in histones H2A and H2B in nucleosomes from rat liver and chicken erythrocytes (2008), Biochemistry, 47, 10757-10764.
[Pyun 2009] Pyun, J.A.; Kang, H.; Lee, S.K.; Kim, M.H.; Kwack, K. Association between polymorphisms in the protein L-isoaspartate (D-aspartate) O-methyltransferase gene and premature ovarian failure (2009), Fertil. Steril., 91, 1362-1365.
[Cournoyer 2009] Cournoyer, P.; Desrosiers, R.R. Valproic acid enhances protein L-isoaspartyl methyltransferase expression by stimulating extracellular signal-regulated kinase signaling pathway (2009), Neuropharmacology, 56, 839-848.
[Oge 2008] Oge, L.; Bourdais, G.; Bove, J.; Collet, B.; Godin, B.; Granier, F.; Boutin, J.P.; Job, D.; Jullien, M.; Grappin, P. Protein repair L-isoaspartyl methyltransferase 1 is involved in both seed longevity and germination vigor in Arabidopsis (2008), Plant Cell, 20, 3022-3037.
[Dinkins 2008] Dinkins, R.D.; Majee, S.M.; Nayak, N.R.; Martin, D.; Xu, Q.; Belcastro, M.P.; Houtz, R.L.; Beach, C.M.; Downie, A.B. Changing transcriptional initiation sites and alternative 5'- and 3'-splice site selection of the first intron deploys Arabidopsis protein isoaspartyl methyltransferase2 variants to different subcellular compartments (2008), Plant J., 55, 1-13.
[Cimmino 2008] Cimmino, A.; Capasso, R.; Muller, F.; Sambri, I.; Masella, L.; Raimo, M.; De Bonis, M.L.; DAngelo, S.; Zappia, V.; Galletti, P.; Ingrosso, D. Protein isoaspartate methyltransferase prevents apoptosis induced by oxidative stress in endothelial cells: role of Bcl-Xl deamidation and methylation (2008), PLoS ONE, 3, e3258.
[Rutherford 2009] Rutherford, K.; Daggett, V. The V119I polymorphism in protein L-isoaspartate O-methyltransferase alters the substrate-binding interface (2009), Protein Eng. Des. Sel., 22, 713-721.
[Waegner 2008] Waegner, A.M.; Cloos, P.; Bergholdt, R.; Eising, S.; Brorsson, C.; Stalhut, M.; Christgau, S.; Nerup, J.; Pociot, F. Posttranslational protein modifications in type 1 diabetes - Genetic studies with PCMT1, the repair enzyme protein isoaspartate methyltransferase (PIMT) encoding gene (2008), Rev. Diabet. Stud., 5, 225-231.
[Liu 2012] Liu, M.; Cheetham, J.; Cauchon, N.; Ostovic, J.; Ni, W.; Ren, D.; Zhou, Z.S. Protein isoaspartate methyltransferase-mediated 18O-labeling of isoaspartic acid for mass spectrometry analysis (2012), Anal. Chem., 84, 1056-1062.
[Furuchi 2010] Furuchi, T.; Sakurako, K.; Katane, M.; Sekine, M.; Homma, H. The role of protein L-isoaspartyl/D-aspartyl O-methyltransferase (PIMT) in intracellular signal transduction (2010), Chem. Biodivers., 7, 1337-1348.
[Chen 2010] Chen, T.; Nayak, N.; Majee, S.M.; Lowenson, J.; Schaefermeyer, K.R.; Eliopoulos, A.C.; Lloyd, T.D.; Dinkins, R.; Perry, S.E.; Forsthoefel, N.R.; Clarke, S.G.; Vernon, D.M.; Zhou, Z.S.; Rejtar, T.; Downie, A.B. Substrates of the Arabidopsis thaliana protein isoaspartyl methyltransferase 1 identified using phage display and biopanning (2010), J. Biol. Chem., 285, 37281-37292.
[Lee 2012] Lee, J.C.; Kang, S.U.; Jeon, Y.; Park, J.W.; You, J.S.; Ha, S.W.; Bae, N.; Lubec, G.; Kwon, S.H.; Lee, J.S.; Cho, E.J.; Han, J.W. Protein L-isoaspartyl methyltransferase regulates p53 activity (2012), Nat. Commun., 3, 927.
[Dutta 2012] Dutta, T.; Banerjee, S.; Soren, D.; Lahiri, S.; Sengupta, S.; Rasquinha, J.A.; Ghosh, A.K. Regulation of enzymatic activity by deamidation and their subsequent repair by protein L-isoaspartyl methyl transferase (2012), Appl. Biochem. Biotechnol., 168, 2358-2375.
[Park 2012] Park, J.W.; Lee, J.C.; Ha, S.W.; Bang, S.Y.; Park, E.K.; Yi, S.A.; Lee, M.G.; Kim, D.S.; Nam, K.H.; Yoo, J.H.; Kwon, S.H.; Han, J.W. Requirement of protein L-isoaspartyl O-methyltransferase for transcriptional activation of trefoil factor 1 (TFF1) gene by estrogen receptor alpha (2012), Biochem. Biophys. Res. Commun., 420, 223-229.
[Yan 2013] Yan, G.; Qin, Q.; Yi, B.; Chuprun, K.; Sun, H.; Huang, S.; Sun, J. Protein-L-isoaspartate (D-aspartate) O-methyltransferase protects cardiomyocytes against hypoxia induced apoptosis through inhibiting proapoptotic kinase Mst1 (2013), Int. J. Cardiol., 168, 3291-3299.
[Oda 2015] Oda, A.; Noji, I.; Fukuyoshi, S.; Takahashi, O. Prediction of binding modes between protein L-isoaspartyl (D-aspartyl) O-methyltransferase and peptide substrates including isomerized aspartic acid residues using in silico analytic methods for the substrate screening (2015), J. Pharm. Biomed. Anal., 116, 116-122.
[Nayak 2013] Nayak, N.R.; Putnam, A.A.; Addepalli, B.; Lowenson, J.D.; Chen, T.; Jankowsky, E.; Perry, S.E.; Dinkins, R.D.; Limbach, P.A.; Clarke, S.G.; Downie, A.B. An Arabidopsis ATP-dependent, DEAD-box RNA helicase loses activity upon IsoAsp formation but is restored by protein isoaspartyl methyltransferase (2013), Plant Cell, 25, 2573-2586.
[Biterge 2014] Biterge, B.; Richter, F.; Mittler, G.; Schneider, R. Methylation of histone H4 at aspartate 24 by protein L-isoaspartate O-methyltransferase (PCMT1) links histone modifications with protein homeostasis (2014), Sci. Rep., 4, 6674.
[Kimura 2017] Kimura, Y.; Komatsu, T.; Yanagi, K.; Hanaoka, K.; Ueno, T.; Terai, T.; Kojima, H.; Okabe, T.; Nagano, T.; Urano, Y. Development of chemical tools to monitor and control isoaspartyl peptide methyltransferase activity (2017), Angew. Chem. Int. Ed. Engl., 56, 153-157 .
[Chatterjee 2019] Chatterjee, T.; Das, G.; Chatterjee, B.K.; Dhar, J.; Ghosh, S.; Chakrabarti, P. The role of isoaspartate in fibrillation and its prevention by protein-L-isoaspartyl methyltransferase (2019), Biochim. Biophys. Acta, 1864, 129500 .
[Dung 2016] Dung, T.T.; Yi, Y.S.; Heo, J.; Yang, W.S.; Kim, J.H.; Kim, H.G.; Park, J.G.; Yoo, B.C.; Cho, J.Y.; Hong, S. Critical role of protein L-isoaspartyl methyltransferase in basic fibroblast growth factor-mediated neuronal cell differentiation (2016), BMB Rep., 49, 437-442 .
[Lyon 2018] Lyon, Y.A.; Sabbah, G.M.; Julian, R.R. Differences in alpha-crystallin isomerization reveal the activity of protein isoaspartyl methyltransferase (PIMT) in the nucleus and cortex of human lenses (2018), Exp. Eye Res., 171, 131-141 .
[Ogasawara 2016] Ogasawara, M.; Otani, M.; Takano, M.; Shudou, M.; Inaba, Y.; Nirasawa, S.; Takahashi, S.; Kiyoi, T.; Tanaka, Y.; Kameda, K.; Kunugita, N.; Maeyama, K.; Sano, K.; Yamashita, M.; Yamauchi, K. The protective role of protein L-isoaspartyl (D-aspartate) O-methyltransferase for maintenance of mitochondrial morphology in A549 cell (2016), Exp. Lung Res., 42, 245-262 .
[Saito 2016] Saito, H.; Yamashita, M.; Ogasawara, M.; Yamada, N.; Niisato, M.; Tomoyasu, M.; Deguchi, H.; Tanita, T.; Ishida, K.; Sugai, T.; Yamauchi, K. Chaperone protein L-isoaspartate (D-aspartyl) O-methyltransferase as a novel predictor of poor prognosis in lung adenocarcinoma (2016), Hum. Pathol., 50, 1-10 .
[Ghosh 2019] Ghosh, S.; Kamble, N.U.; Verma, P.; Salvi, P.; Petla, B.P.; Roy, S.; Rao, V.; Hazra, A.; Varshney, V.; Kaur, H.; Majee, M. Arabidopsis protein L-isoaspartyl methyltransferaserepairs isoaspartyl damage to antioxidant enzymes and increases heat and oxidative stress tolerance (2019), J. Biol. Chem., 295, 783-799 .
[Ouanouki 2016] Ouanouki, A.; Desrosiers, R.R. The enzyme L-isoaspartyl (D-aspartyl) methyltransferase is required for VEGF-dependent endothelial cell migration and tubulogenesis (2016), Mol. Cell. Biochem., 413, 37-46 .
[Ouazia 2015] Ouazia, D.; Levros, L.C.; Rassart, E.; Desrosiers, R.R. The protein L-isoaspartyl (D-aspartyl) methyltransferase protects against dopamine-induced apoptosis in neuroblastoma SH-SY5Y cells (2015), Neuroscience, 295, 139-150 .
[Kim 2018] Kim, J.; Chen, B.; Bru, J.L.; Huynh, E.; Momen, M.; Aswad, D.W. New findings on SNP variants of human protein L-isoaspartyl methyltransferase that affect catalytic activity, thermal stability, and aggregation (2018), PLoS ONE, 13, e0198266 .